One subsystem of Smallbone2013 - Yeast metabolic model with modular rate law, merged with Pritchard 2002 (BioModels BIOMD0000000473), a genome-scale metabolic model of Saccharomyces cerevisiae S288C: 1 reaction.
The model assigns no subsystems; reactions are grouped by the KEGG pathway of their KEGG reaction, so a group may be only a fragment of its pathway.

- D-glucose 1-phosphate + UTP <=> diphosphate + UDP-D-glucose in the cell. UTP-glucose-1-phosphate uridylyltransferase, no gene assigned.

Subsystem: Galactose metabolism